SynGO synapse annotation of Fgf22
GO-CAM causal activity model. Organism: Mus musculus.
Rationale: Figure 3, 5, 6: FGF22 coimmunoprecipitated with SDC2 in neuro2A cells and overexpressed FGF22 was localized to dendritic spines in hippocampal neurons (localization seems most concentrated at the spine tip). Postsynaptic localization was strongly reduced upon SDC2 shRNA knockdown. Figure 4: FGF22 interacts with SDC2 via heparan sulfate conjugates and contributes to SDC2-induced presynaptic differentiation. Figure 8: authors propose a model where FGF22 is attached to SDC2 (which is at the PSD membrane) and released from there to act on presynaptic receptors.. Experimental description: M&M: "Hippocampal neurons from embryonic day 18-19 SD rat embryos were cultured and transfected as previously described" "SDC2, SDC2ΔC2, SDC2 RNAi knockdown, FGF22-mCherry, FGF22-GFP and FGF22 RNAi knockdown constructs have been previously described (Umemori et al.24; Lin et al.18; Terauchi et al.25; Terauchi et al.26)" Reference PMID:20505669 confirms these are mouse sequences; "Expression plasmids for FGF22-EGFP and FGF7-DsRed were generated by subcloning the full-length mouse fgf22 or fgf7 cDNA (minus the stop codon) into the NheI-XhoI or EcoRI-ApaI sites of pEGFP-N1 or pDsRed2-N1 (Clontech) in frame."
Gene products: Fgf22

Annotated activities:
1. activity of Fgf22 [cell-based assay, confocal microscopy, over expression analysis: PMID 27627962]
   occurs in: extrinsic component of postsynaptic density membrane (part of glutamatergic synapse (part of hippocampal formation)) [PMID 27627962]